2-deoxy-D-ribose 1-phosphate degradation in Streptococcus mutans serotype c (strain ATCC 700610 / UA159)

Class: Carbohydrate degradation

Sub-pathway: D-glyceraldehyde 3-phosphate and acetaldehyde from 2-deoxy-alpha-D-ribose 1-phosphate
Step 1 of 2: Phosphopentomutase, gene deoB (SMU_1233), UniProt Q8DTU0, EC 5.4.2.7
  2-deoxy-alpha-D-ribose 1-phosphate = 2-deoxy-D-ribose 5-phosphate [RHEA:27658]
  alpha-D-ribose 1-phosphate = D-ribose 5-phosphate [RHEA:18793]
  Cofactors: Mn(2+)
  Location: Cytoplasm
  Function: Isomerase that catalyzes the conversion of deoxy-ribose 1-phosphate (dRib-1-P) and ribose 1-phosphate (Rib-1-P) to deoxy-ribose 5-phosphate (dRib-5-P) and ribose 5-phosphate (Rib-5-P), respectively.
  Evidence for the pathway: by sequence model
Step 2 of 2: Deoxyribose-phosphate aldolase, gene deoC (SMU_1123), UniProt Q8DU34, EC 4.1.2.4
  2-deoxy-D-ribose 5-phosphate = D-glyceraldehyde 3-phosphate + acetaldehyde [RHEA:12821]
  Location: Cytoplasm
  Evidence for the pathway: by sequence model
